Reaction: all-trans-retinoate + H(+) + O2 + NADPH = NADP(+) + all-trans-5,6-epoxyretinoate + H2O
Mass and charge balanced.

The same reaction in each source database:
- KEGG: Retinoate + NADPH + H+ + Oxygen <=> all-trans-5,6-Epoxyretinoic acid + NADP+ + H2O
- ModelSEED: NADPH + O2 + H+ + Tretin M = H2O + NADP + all-trans-5,6-Epoxyretinoic acid

Names: R08391; unspecific monooxygenase
EC numbers: 1.14.14.-; 1.14.14.1 (unspecific monooxygenase)
Source identifiers: KEGG R08391, ModelSEED rxn11901
MetaNetX MNXR111936
